A pathway curated in 21 organisms.

Members:
- Linoleate 9S-lipoxygenase 1 (EC 1.13.11.58), 4 proteins: (9Z,12Z)-octadecadienoate + O2 = (9S)-hydroperoxy-(10E,12Z)-octadecadienoate
- 12-oxophytodienoate reductase 1 (EC 1.3.1.42), 3 proteins: (1S,2S)-OPC-8 + NADP(+) = (9S,13S,15Z)-12-oxophyto-10,15-dienoate + NADPH + H(+)
- Allene oxide synthase, chloroplastic (EC 4.2.1.92), 2 proteins: (13S)-hydroperoxy-(9Z,11E,15Z)-octadecatrienoate = (9Z,13S,15Z)-12,13-epoxyoctadeca-9,11,15-trienoate + H2O; (13S)-hydroperoxy-(9Z,11E)-octadecadienoate = (9Z,13S)-12,13-epoxyoctadeca-9,11-dienoate + H2O
- Jasmonate O-methyltransferase (EC 2.1.1.141), 2 proteins: jasmonate + S-adenosyl-L-methionine = methyl (-)-jasmonate + S-adenosyl-L-homocysteine
- 12-oxophytodienoate reductase 3 (EC 1.3.1.42), 2 proteins: (1S,2S)-OPC-8 + NADP(+) = (9S,13S,15Z)-12-oxophyto-10,15-dienoate + NADPH + H(+)
- Linoleate 9S-lipoxygenase 2 (EC 1.13.11.58), 2 proteins: (9Z,12Z)-octadecadienoate + O2 = (9S)-hydroperoxy-(10E,12Z)-octadecadienoate
- Probable linoleate 9S-lipoxygenase 4 (EC 1.13.11.58), 2 proteins: (9Z,12Z)-octadecadienoate + O2 = (9S)-hydroperoxy-(10E,12Z)-octadecadienoate
- Seed linoleate 9S-lipoxygenase-2 (EC 1.13.11.58), 2 proteins: (9Z,12Z)-octadecadienoate + O2 = (9S)-hydroperoxy-(10E,12Z)-octadecadienoate
- Seed linoleate 9S-lipoxygenase-3 (EC 1.13.11.58), 2 proteins: (9Z,12Z)-octadecadienoate + O2 = (9S)-hydroperoxy-(10E,12Z)-octadecadienoate
- Palmitoyl-monogalactosyldiacylglycerol delta-7 desaturase, chloroplastic (EC 1.14.19.42), 1 protein: a 1-acyl-2-hexadecanoyl-glycerolipid + 2 reduced [2Fe-2S]-[ferredoxin] + O2 + 2 H(+) = a 1-acyl-2-[(7Z)-hexadecenoyl]-glycerolipid + 2 oxidized [2Fe-2S]-[ferredoxin] + 2 H2O
- Lipoxygenase 2, chloroplastic (EC 1.13.11.12), 1 protein: (9Z,12Z)-octadecadienoate + O2 = (13S)-hydroperoxy-(9Z,11E)-octadecadienoate; (9Z,12Z,15Z)-octadecatrienoate + O2 = (13S)-hydroperoxy-(9Z,11E,15Z)-octadecatrienoate
- Lipoxygenase 3, chloroplastic (EC 1.13.11.12), 1 protein: (9Z,12Z)-octadecadienoate + O2 = (13S)-hydroperoxy-(9Z,11E)-octadecadienoate; (9Z,12Z,15Z)-octadecatrienoate + O2 = (13S)-hydroperoxy-(9Z,11E,15Z)-octadecatrienoate
- Lipoxygenase 4, chloroplastic (EC 1.13.11.12), 1 protein: (9Z,12Z)-octadecadienoate + O2 = (13S)-hydroperoxy-(9Z,11E)-octadecadienoate; (9Z,12Z,15Z)-octadecatrienoate + O2 = (13S)-hydroperoxy-(9Z,11E,15Z)-octadecatrienoate
- Linoleate 9S-lipoxygenase 5 (EC 1.13.11.58), 1 protein: (9Z,12Z)-octadecadienoate + O2 = (9S)-hydroperoxy-(10E,12Z)-octadecadienoate; (9Z,12Z,15Z)-octadecatrienoate + O2 = (9S)-hydroperoxy-(10E,12Z,15Z)-octadecatrienoate
- Lipoxygenase 6, chloroplastic (EC 1.13.11.12), 1 protein: (9Z,12Z)-octadecadienoate + O2 = (13S)-hydroperoxy-(9Z,11E)-octadecadienoate; (9Z,12Z,15Z)-octadecatrienoate + O2 = (13S)-hydroperoxy-(9Z,11E,15Z)-octadecatrienoate
- Methylesterase 1 (EC 3.1.1.-), 1 protein: methyl (indol-3-yl)acetate + H2O = (indol-3-yl)acetate + methanol + H(+); methyl (-)-jasmonate + H2O = jasmonate + methanol + H(+); methyl salicylate + H2O = salicylate + methanol + H(+)
- Methylesterase 10 (EC 3.1.1.-), 1 protein: methyl (-)-jasmonate + H2O = jasmonate + methanol + H(+)
- pFDCC methylesterase MES16 (EC 3.1.1.-), 1 protein: methyl (indol-3-yl)acetate + H2O = (indol-3-yl)acetate + methanol + H(+); methyl (-)-jasmonate + H2O = jasmonate + methanol + H(+); primary fluorescent dioxobilin-type chlorophyll catabolite + H2O = O13(4)-desmethyl pFDCC + methanol + H(+)
- Methylesterase 2 (EC 3.1.1.-), 1 protein: methyl (indol-3-yl)acetate + H2O = (indol-3-yl)acetate + methanol + H(+); methyl (-)-jasmonate + H2O = jasmonate + methanol + H(+); methyl salicylate + H2O = salicylate + methanol + H(+); methyl nicotinate + H2O = nicotinate + methanol + H(+)
- Methylesterase 3 (EC 3.1.1.-), 1 protein: methyl (indol-3-yl)acetate + H2O = (indol-3-yl)acetate + methanol + H(+); methyl (-)-jasmonate + H2O = jasmonate + methanol + H(+)
- Methylesterase 9 (EC 3.1.1.-), 1 protein: methyl (indol-3-yl)acetate + H2O = (indol-3-yl)acetate + methanol + H(+); methyl (-)-jasmonate + H2O = jasmonate + methanol + H(+); methyl salicylate + H2O = salicylate + methanol + H(+)
- 12-oxophytodienoate reductase 2 (EC 1.3.1.42, 1.3.1.-), 1 protein: (1S,2S)-OPC-8 + NADP(+) = (9S,13S,15Z)-12-oxophyto-10,15-dienoate + NADPH + H(+); a 4,5-didehydrojasmonate + NADPH + H(+) = a jasmonate + NADP(+)
- Lipoxygenase 7, chloroplastic (EC 1.13.11.12), 1 protein: (9Z,12Z)-octadecadienoate + O2 = (13S)-hydroperoxy-(9Z,11E)-octadecadienoate; (9Z,12Z,15Z)-octadecatrienoate + O2 = (13S)-hydroperoxy-(9Z,11E,15Z)-octadecatrienoate
- Probable lipoxygenase 8, chloroplastic (EC 1.13.11.12), 1 protein: (9Z,12Z)-octadecadienoate + O2 = (13S)-hydroperoxy-(9Z,11E)-octadecadienoate; (9Z,12Z,15Z)-octadecatrienoate + O2 = (13S)-hydroperoxy-(9Z,11E,15Z)-octadecatrienoate
- Allene oxide synthase 1, chloroplastic (EC 4.2.1.92), 1 protein: (13S)-hydroperoxy-(9Z,11E,15Z)-octadecatrienoate = (9Z,13S,15Z)-12,13-epoxyoctadeca-9,11,15-trienoate + H2O
- Allene oxide synthase 2 (EC 4.2.1.92), 1 protein: (13S)-hydroperoxy-(9Z,11E,15Z)-octadecatrienoate = (9Z,13S,15Z)-12,13-epoxyoctadeca-9,11,15-trienoate + H2O
- Allene oxide synthase 3 (EC 4.2.1.92), 1 protein: (13S)-hydroperoxy-(9Z,11E,15Z)-octadecatrienoate = (9Z,13S,15Z)-12,13-epoxyoctadeca-9,11,15-trienoate + H2O
- Allene oxide synthase 4 (EC 4.2.1.92), 1 protein: (13S)-hydroperoxy-(9Z,11E,15Z)-octadecatrienoate = (9Z,13S,15Z)-12,13-epoxyoctadeca-9,11,15-trienoate + H2O
- 12-oxophytodienoate reductase 7 (EC 1.3.1.42), 1 protein: (1S,2S)-OPC-8 + NADP(+) = (9S,13S,15Z)-12-oxophyto-10,15-dienoate + NADPH + H(+)
- Probable lipoxygenase 6 (EC 1.13.11.12), 1 protein: (9Z,12Z)-octadecadienoate + O2 = (13S)-hydroperoxy-(9Z,11E)-octadecadienoate; (9Z,12Z,15Z)-octadecatrienoate + O2 = (13S)-hydroperoxy-(9Z,11E,15Z)-octadecatrienoate
- Putative linoleate 9S-lipoxygenase 3 (EC 1.13.11.58), 1 protein: (9Z,12Z)-octadecadienoate + O2 = (9S)-hydroperoxy-(10E,12Z)-octadecadienoate
- Putative lipoxygenase 5 (EC 1.13.11.12), 1 protein: (9Z,12Z)-octadecadienoate + O2 = (13S)-hydroperoxy-(9Z,11E)-octadecadienoate; (9Z,12Z,15Z)-octadecatrienoate + O2 = (13S)-hydroperoxy-(9Z,11E,15Z)-octadecatrienoate
- Allene oxide synthase CYP74A2 (EC 4.2.1.92), 1 protein: (13S)-hydroperoxy-(9Z,11E,15Z)-octadecatrienoate = (9Z,13S,15Z)-12,13-epoxyoctadeca-9,11,15-trienoate + H2O; (13S)-hydroperoxy-(9Z,11E)-octadecadienoate = (9Z,13S)-12,13-epoxyoctadeca-9,11-dienoate + H2O
- Divinyl ether synthase CYP74M1 (EC 4.2.1.183), 1 protein: (13S)-hydroperoxy-(9Z,11E)-octadecadienoate = etheroleate + H2O; (13S)-hydroperoxy-(9Z,11E,15Z)-octadecatrienoate = etherolenate + H2O
- Divinyl ether synthase CYP74M3 (EC 4.2.1.183), 1 protein: (13S)-hydroperoxy-(9Z,11E)-octadecadienoate = etheroleate + H2O; (13S)-hydroperoxy-(9Z,11E,15Z)-octadecatrienoate = etherolenate + H2O
- Cytochrome P450 4A11 (EC 1.14.14.1, 1.14.14.80), 1 protein: an organic molecule + reduced [NADPH--hemoprotein reductase] + O2 = an alcohol + oxidized [NADPH--hemoprotein reductase] + H2O + H(+); an omega-methyl-long-chain fatty acid + reduced [NADPH--hemoprotein reductase] + O2 = an omega-hydroxy-long-chain fatty acid + oxidized [NADPH--hemoprotein reductase] + H2O + H(+); dodecanoate + reduced [NADPH--hemoprotein reductase] + O2 = 12-hydroxydodecanoate + oxidized [NADPH--hemoprotein reductase] + H2O + H(+); tetradecanoate + reduced [NADPH--hemoprotein reductase] + O2 = 14-hydroxytetradecanoate + oxidized [NADPH--hemoprotein reductase] + H2O + H(+); hexadecanoate + reduced [NADPH--hemoprotein reductase] + O2 = 16-hydroxyhexadecanoate + oxidized [NADPH--hemoprotein reductase] + H2O + H(+); (9Z)-octadecenoate + reduced [NADPH--hemoprotein reductase] + O2 = 18-hydroxy-(9Z)-octadecenoate + oxidized [NADPH--hemoprotein reductase] + H2O + H(+); (5Z,8Z,11Z,14Z)-eicosatetraenoate + reduced [NADPH--hemoprotein reductase] + O2 = 20-hydroxy-(5Z,8Z,11Z,14Z)-eicosatetraenoate + oxidized [NADPH--hemoprotein reductase] + H2O + H(+); 22-hydroxydocosanoate + reduced [NADPH--hemoprotein reductase] + O2 = 22-oxodocosanoate + oxidized [NADPH--hemoprotein reductase] + 2 H2O + H(+); 22-oxodocosanoate + reduced [NADPH--hemoprotein reductase] + O2 = docosanedioate + oxidized [NADPH--hemoprotein reductase] + H2O + 2 H(+); (9R,10S)-epoxy-octadecanoate + reduced [NADPH--hemoprotein reductase] + O2 = 18-hydroxy-(9R,10S)-epoxy-octadecanoate + oxidized [NADPH--hemoprotein reductase] + H2O + H(+); 3-hydroxyhexadecanoate + reduced [NADPH--hemoprotein reductase] + O2 = 3,16-dihydroxyhexadecanoate + oxidized [NADPH--hemoprotein reductase] + H2O + H(+)
- Cytochrome P450 4F11 (EC 1.14.14.1, 1.14.14.79, 1.14.14.80, 1.14.14.78), 1 protein: an organic molecule + reduced [NADPH--hemoprotein reductase] + O2 = an alcohol + oxidized [NADPH--hemoprotein reductase] + H2O + H(+); an omega-methyl-long-chain fatty acid + reduced [NADPH--hemoprotein reductase] + O2 = an omega-hydroxy-long-chain fatty acid + oxidized [NADPH--hemoprotein reductase] + H2O + H(+); dodecanoate + reduced [NADPH--hemoprotein reductase] + O2 = 12-hydroxydodecanoate + oxidized [NADPH--hemoprotein reductase] + H2O + H(+); hexadecanoate + reduced [NADPH--hemoprotein reductase] + O2 = 16-hydroxyhexadecanoate + oxidized [NADPH--hemoprotein reductase] + H2O + H(+); (9Z)-octadecenoate + reduced [NADPH--hemoprotein reductase] + O2 = 18-hydroxy-(9Z)-octadecenoate + oxidized [NADPH--hemoprotein reductase] + H2O + H(+); (5Z,8Z,11Z,14Z)-eicosatetraenoate + reduced [NADPH--hemoprotein reductase] + O2 = 20-hydroxy-(5Z,8Z,11Z,14Z)-eicosatetraenoate + oxidized [NADPH--hemoprotein reductase] + H2O + H(+); (4Z,7Z,10Z,13Z,16Z,19Z)-docosahexaenoate + reduced [NADPH--hemoprotein reductase] + O2 = 22-hydroxy-(4Z,7Z,10Z,13Z,16Z,19Z)-docosahexaenoate + oxidized [NADPH--hemoprotein reductase] + H2O + H(+); 8-hydroxy-(5Z,9E,11Z,14Z)-eicosatetraenoate + reduced [NADPH--hemoprotein reductase] + O2 = 8,20-dihydroxy-(5Z,9E,11Z,14Z)-eicosatetraenoate + oxidized [NADPH--hemoprotein reductase] + H2O + H(+); 3-hydroxyhexadecanoate + reduced [NADPH--hemoprotein reductase] + O2 = 3,16-dihydroxyhexadecanoate + oxidized [NADPH--hemoprotein reductase] + H2O + H(+); 3-hydroxyoctadecanoate + reduced [NADPH--hemoprotein reductase] + O2 = 3,18-dihydroxyoctadecanoate + oxidized [NADPH--hemoprotein reductase] + H2O + H(+); phylloquinone + reduced [NADPH--hemoprotein reductase] + O2 = omega-hydroxyphylloquinone + oxidized [NADPH--hemoprotein reductase] + H2O + H(+); menaquinone-4 + reduced [NADPH--hemoprotein reductase] + O2 = omega-hydroxymenaquinone-4 + oxidized [NADPH--hemoprotein reductase] + H2O + H(+); 2-hexyl-5-pentylresorcinol + reduced [NADPH--hemoprotein reductase] + O2 = 2-hexyl-5-(5-hydroxypentyl)resorcinol + oxidized [NADPH--hemoprotein reductase] + H2O + H(+); 2-hexyl-5-heptylresorcinol + reduced [NADPH--hemoprotein reductase] + O2 = 2-hexyl-5-(7-hydroxyheptyl)resorcinol + oxidized [NADPH--hemoprotein reductase] + H2O + H(+); 12-hydroxy-(5Z,8Z,10E,14Z)-eicosatetraenoate + reduced [NADPH--hemoprotein reductase] + O2 = 12,20-dihydroxy-(5Z,8Z,10E,14Z)-eicosatetraenoate + oxidized [NADPH--hemoprotein reductase] + H2O + H(+); 15-hydroxy-(5Z,8Z,11Z,13E)-eicosatetraenoate + reduced [NADPH--hemoprotein reductase] + O2 = 15,20-dihydroxy-(5Z,8Z,11Z,13E)-eicosatetraenoate + oxidized [NADPH--hemoprotein reductase] + H2O + H(+)
- Divinyl ether synthase CYP74 (EC 4.2.1.121, 4.2.1.183), 1 protein: (13S)-hydroperoxy-(9Z,11E)-octadecadienoate = etheroleate + H2O; (13S)-hydroperoxy-(9Z,11E,15Z)-octadecatrienoate = etherolenate + H2O; (9S)-hydroperoxy-(10E,12Z)-octadecadienoate = colneleate + H2O; (9S)-hydroperoxy-(10E,12Z,15Z)-octadecatrienoate = colnelenate + H2O
- Mitochondrial hydroperoxide bicyclase CYP50918A1 (EC 4.2.1.-), 1 protein: (13S)-hydroperoxy-(9Z,11E,15Z)-octadecatrienoate = plasmodiophorol A; (13S)-hydroperoxy-(9Z,11E,15Z)-octadecatrienoate = plasmodiophorol B
- Epoxyalcohol synthase CYP5164B1 (EC 4.2.1.-), 1 protein: (9S)-hydroperoxy-(10E,12Z)-octadecadienoate = (11S)-hydroxy-(9S,10S)-epoxy-(12Z)-octadecenoate; (13S)-hydroperoxy-(9Z,11E)-octadecadienoate = 11-hydroxy-12,13-epoxy-(9Z)-octadecenoate
- Hydroperoxide bicyclase CYP5164A3, mitochondrial (EC 4.2.1.-), 1 protein: (13S)-hydroperoxy-(9Z,11E,15Z)-octadecatrienoate = plasmodiophorol A; (13S)-hydroperoxy-(9Z,11E,15Z)-octadecatrienoate = plasmodiophorol B; (13S)-hydroperoxy-(9Z,11E,15Z)-octadecatrienoate = ectocarpin A + H2O; (15S)-hydroperoxy-(5Z,8Z,11Z,13E,17Z)-eicosapentaenoate = ectocarpin B + H2O; (15S)-hydroperoxy-(5Z,8Z,11Z,13E,17Z)-eicosapentaenoate = ectocarpin C; (15S)-hydroperoxy-(5Z,8Z,11Z,13E,17Z)-eicosapentaenoate + H2O = ectocarpin D; (15S)-hydroperoxy-(5Z,8Z,11Z,13E,17Z)-eicosapentaenoate = 14-oxo-15-hydroxy-(5Z,8Z,11Z,17Z)-eicosatetraenoate
- Probable jasmonic acid carboxyl methyltransferase 1 (EC 2.1.1.141), 1 protein: jasmonate + S-adenosyl-L-methionine = methyl (-)-jasmonate + S-adenosyl-L-homocysteine
- Probable jasmonic acid carboxyl methyltransferase 2 (EC 2.1.1.141), 1 protein: jasmonate + S-adenosyl-L-methionine = methyl (-)-jasmonate + S-adenosyl-L-homocysteine
- Linolenate 9R-lipoxygenase (EC 1.13.11.61), 1 protein: (9Z,12Z,15Z)-octadecatrienoate + O2 = (9R,10E,12Z,15Z)-9-hydroperoxyoctadeca-10,12,15-trienoate
- Probable linoleate 9S-lipoxygenase 3 (EC 1.13.11.58), 1 protein: (9Z,12Z)-octadecadienoate + O2 = (9S)-hydroperoxy-(10E,12Z)-octadecadienoate
- Probable linoleate 9S-lipoxygenase 5 (EC 1.13.11.58), 1 protein: (9Z,12Z)-octadecadienoate + O2 = (9S)-hydroperoxy-(10E,12Z)-octadecadienoate
- Linoleate 9S-lipoxygenase 6 (EC 1.13.11.58), 1 protein: (9Z,12Z)-octadecadienoate + O2 = (9S)-hydroperoxy-(10E,12Z)-octadecadienoate
- Probable linoleate 9S-lipoxygenase 7 (EC 1.13.11.58), 1 protein: (9Z,12Z)-octadecadienoate + O2 = (9S)-hydroperoxy-(10E,12Z)-octadecadienoate
- Probable linoleate 9S-lipoxygenase 8 (EC 1.13.11.58), 1 protein: (9Z,12Z)-octadecadienoate + O2 = (9S)-hydroperoxy-(10E,12Z)-octadecadienoate
- Linoleate 13S-lipoxygenase 2-1, chloroplastic (EC 1.13.11.12), 1 protein: (9Z,12Z)-octadecadienoate + O2 = (13S)-hydroperoxy-(9Z,11E)-octadecadienoate; (9Z,12Z,15Z)-octadecatrienoate + O2 = (13S)-hydroperoxy-(9Z,11E,15Z)-octadecatrienoate
- Linoleate 13S-lipoxygenase 3-1, chloroplastic (EC 1.13.11.12), 1 protein: (9Z,12Z)-octadecadienoate + O2 = (13S)-hydroperoxy-(9Z,11E)-octadecadienoate; (9Z,12Z,15Z)-octadecatrienoate + O2 = (13S)-hydroperoxy-(9Z,11E,15Z)-octadecatrienoate
- Lipoxygenase 2.1, chloroplastic (EC 1.13.11.12), 1 protein: (9Z,12Z)-octadecadienoate + O2 = (13S)-hydroperoxy-(9Z,11E)-octadecadienoate; (9Z,12Z,15Z)-octadecatrienoate + O2 = (13S)-hydroperoxy-(9Z,11E,15Z)-octadecatrienoate
- Lipoxygenase 2.2, chloroplastic (EC 1.13.11.12), 1 protein: (9Z,12Z)-octadecadienoate + O2 = (13S)-hydroperoxy-(9Z,11E)-octadecadienoate; (9Z,12Z,15Z)-octadecatrienoate + O2 = (13S)-hydroperoxy-(9Z,11E,15Z)-octadecatrienoate
- Lipoxygenase 2.3, chloroplastic (EC 1.13.11.12), 1 protein: (9Z,12Z)-octadecadienoate + O2 = (13S)-hydroperoxy-(9Z,11E)-octadecadienoate; (9Z,12Z,15Z)-octadecatrienoate + O2 = (13S)-hydroperoxy-(9Z,11E,15Z)-octadecatrienoate
- Linoleate 9S-lipoxygenase (EC 1.13.11.58), 1 protein: (9Z,12Z)-octadecadienoate + O2 = (9S)-hydroperoxy-(10E,12Z)-octadecadienoate
- Seed linoleate 13S-lipoxygenase-1 (EC 1.13.11.12), 1 protein: (9Z,12Z)-octadecadienoate + O2 = (13S)-hydroperoxy-(9Z,11E)-octadecadienoate; (9Z,12Z,15Z)-octadecatrienoate + O2 = (13S)-hydroperoxy-(9Z,11E,15Z)-octadecatrienoate; (4Z,7Z,10Z,13Z,16Z,19Z)-docosahexaenoate + O2 = (17S)-hydroperoxy-(4Z,7Z,10Z,13Z,15E,19Z)-docosahexaenoate; (4Z,7Z,10Z,13Z,16Z)-docosapentaenoate + O2 = (17S)-hydroperoxy-(4Z,7Z,10Z,13Z,15E)-docosapentaenoate; (7Z,10Z,13Z,16Z,19Z)-docosapentaenoate + O2 = 17-hydroperoxy-(7Z,10Z,13Z,15E,19Z)-docosapentaenoate
- Seed linoleate 9S-lipoxygenase (EC 1.13.11.58), 1 protein: (9Z,12Z)-octadecadienoate + O2 = (9S)-hydroperoxy-(10E,12Z)-octadecadienoate
- Linoleate 9S-lipoxygenase-4 (EC 1.13.11.58), 1 protein: (9Z,12Z)-octadecadienoate + O2 = (9S)-hydroperoxy-(10E,12Z)-octadecadienoate
- Lipoxygenase 1, chloroplastic (EC 1.13.11.-), 1 protein: (9Z,12Z,15Z)-octadecatrienoate + O2 = 13-hydroperoxy-(9Z,11E,15Z)-octadecatrienoate
- Lipoxygenase 2, chloroplastic (EC 1.13.11.-), 1 protein
- Linoleate 9S-lipoxygenase 1 (EC 1.13.11.58, 1.13.11.12), 1 protein: (9Z,12Z)-octadecadienoate + O2 = (13S)-hydroperoxy-(9Z,11E)-octadecadienoate; (9Z,12Z,15Z)-octadecatrienoate + O2 = (13S)-hydroperoxy-(9Z,11E,15Z)-octadecatrienoate; (9Z,12Z)-octadecadienoate + O2 = (9S)-hydroperoxy-(10E,12Z)-octadecadienoate
- Linoleate 9S-lipoxygenase (EC 1.13.11.58, 1.13.11.12), 1 protein: (9Z,12Z)-octadecadienoate + O2 = (9S)-hydroperoxy-(10E,12Z)-octadecadienoate; (9Z,12Z)-octadecadienoate + O2 = (13S)-hydroperoxy-(9Z,11E)-octadecadienoate; (9Z,12Z,15Z)-octadecatrienoate + O2 = (13S)-hydroperoxy-(9Z,11E,15Z)-octadecatrienoate
- Linoleate 9S-lipoxygenase A (EC 1.13.11.58), 1 protein: (9Z,12Z)-octadecadienoate + O2 = (9S)-hydroperoxy-(10E,12Z)-octadecadienoate
- Linoleate 9S-lipoxygenase B (EC 1.13.11.58), 1 protein: (9Z,12Z)-octadecadienoate + O2 = (9S)-hydroperoxy-(10E,12Z)-octadecadienoate
- Methyl jasmonate esterase 1 (EC 3.1.1.-), 1 protein: methyl (-)-jasmonate + H2O = jasmonate + methanol + H(+); methyl salicylate + H2O = salicylate + methanol + H(+)

Pathway: oxylipin biosynthesis (lipid metabolism).
